An enzyme

The enzyme described above: Deleted entry
EC 1.4.1.6
Class: Oxidoreductases > Acting on the CH-NH2 group of donors > With NAD+ or NADP+ as acceptor

Comment
  Deleted entry: D-proline reductase. Now included with EC 1.21.4.1, D-proline reductase (dithiol)

History
  EC 1.4.1.6 created 1961, deleted 1982
